EC 4.1.1.31: phosphoenolpyruvate carboxylase (BRENDA) (part 4 of 6)
Reaction: phosphate + oxaloacetate = phosphoenolpyruvate + HCO3-

Moellering, E.R.; Ouyang, Y.; Mamedov, T.G.; Chollet, R. The two divergent PEP-carboxylase catalytic subunits in the green microalga Chlamydomonas reinhardtii respond reversibly to inorganic-N supply and co-exist in the high-molecular-mass, hetero-oligomeric Class-2 PEPC complex (2007), FEBS Lett., 581, 4871-4876.
Organisms: Chlamydomonas reinhardtii
Substrates and products: phosphoenolpyruvate + CO2 -> phosphate + oxaloacetate
Specific activity: 0.029 µmol/min/mg (with 7.5 mM NH4Cl)
Source tissue: leaf; CrPpc1/2 polypeptide levels are up-regulated as the initial supply of NH4Cl decreases from 10 to 0.5 mM. However, within 5 h after re-supply of 10 mM NH4Cl to the N-deficient cells, the CrPpc1/2 levels reverts back nearly to those observed in high-N grown cells
Subunits: heteromer (x * 669000, class-2 PEPC enzyme-forms a high-molecular-mass, hetero-oligomeric complex containing both CrPpc1 (p109) and CrPpc2 (p131) polypeptides. Determined by: 1D nativePAGE and 2D BN/SDSPAGE, combined with immunoblotting); homotetramer (4 * 111000 Determined by: 1D native-PAGE and 2D BN-/SDS-PAGE, combined with immunoblotting)
Molecular weight: 111000 Da (4 * 111000 Determined by: 1D native-PAGE and 2D BN-/SDS-PAGE, combined with immunoblotting); 669000 Da (x * 669000, class-2 PEPC enzyme-forms a high-molecular-mass, hetero-oligomeric complex containing both CrPpc1 (p109) and CrPpc2 (p131) polypeptides. Determined by: 1D nativePAGE and 2D BN/SDSPAGE, combined with immunoblotting)
pH optimum: 8.4 (assay at)
Temperature optimum: 25 °C (assay at)
Purification: isoform-specific purification of CrPpc1 and CrPpc2 is carried out by affinity-purification of using CrPpc1 and CrPpc2 peptide antibodies
Names used: Class-1 PEPC; Class-2 PEPC; CrPpc1; CrPpc2; PEP-carboxylase; PEPC; PPC

Xu, W.; Ahmed, S.; Moriyama, H.; Chollet, R. The importance of the strictly conserved, C-terminal glycine residue in phosphoenolpyruvate carboxylase for overall catalysis: mutagenesis and truncation of GLY-961 in the sorghum C4 leaf isoform (2006), J. Biol. Chem., 281, 17238-17245.
Organisms: Sorghum bicolor
Protein: P15804 (sorghum C4 isoform)
Substrates and products: phosphoenolpyruvate + CO2 -> phosphate + oxaloacetate
kcat: 0.174 s-1 for phosphoenolpyruvate (DELTAC4, deletion of the last 4 c-terminal amino acids); 7.2 s-1 for phosphoenolpyruvate (G961V); 9.5 s-1 for phosphoenolpyruvate (DELTAC1, deletion of the last c-terminal amino acid); 17.4 s-1 for phosphoenolpyruvate (G961A); 66 s-1 for phosphoenolpyruvate
Specific activity: the four C-terminal mutant enzymes display varying degrees of PEPC activity in vitro ranging from 23% of wild-type with the modest G961A substitution to only 0.2% for the DELTAC4-truncated form
Source tissue: leaf
Variants: delataC1 (deletion of the last c-terminal amino acid. kcat: 9.5/sec (phosphoenolpyruvate),12.6% of wild type catalytic activity); delataC4 (deletion of the last 4 c-terminal amino acids. kcat: 0.174/sec (phosphoenolpyruvate), 0.14% wild type catalytic activity); G961A (kcat: 17.4/sec (phosphoenolpyruvate), 24.3% of wild type catalytic activity); G961V (kcat: 7.2/sec (phosphoenolpyruvate), 8.5% of wild type catalytic activity); it is shown that even a modest, neutral alteration of the PEPC C-terminal hydrogen atom side chain is detrimental to enzyme function
Molecular weight: 110000 Da (SDS-PAGE)
pH optimum: 8 (assay at)
Temperature optimum: 25 °C (assay at)
Cloning: cloned as a Histag-fusion protein in an Escherichia coli PEPC- (Ppc-) strain
Purification: affinity purification
Names used: PEPC; Phosphoenolpyruvate carboxylase

Zocchi, G.; De Nisi, P.; DellOrto, M.; Espen, L.; Gallina, P.M. Iron deficiency differently affects metabolic responses in soybean roots (2007), J. Exp. Bot., 58, 993-1000.
Organisms: Glycine max
Specific activity: iron deficiency responses are investigated in roots of soybean, disclosing a drastically reduced activity of the phosphoenolpyruvate carboxylase enzyme in soybean roots
Source tissue: root
Temperature optimum: 25 °C (assay at)
Names used: PEPC; Phosphoenolpyruvate carboxylase

Ling, L.; Lin, H.; Ji, B.; Jiao, D. CO2 exchange and chlorophyll fluorescence of phosphoenolpyruvate carboxylase transgenic rice pollen lines (2006), J. Integr. Plant Biol., 48, 1431-1438.
Organisms: Oryza sativa
Specific activity: the JAAS45 pollen line exhibits high levels of PEPC activity, manifesting higher saturated photosynthetic rates, photosynthetic apparent quantum yield (AQY), photochemical efficiency of photosystem II and photochemical and non-photochemical quenching, which indicate that the JAAS45 pollen line has a high tolerance to photo-inhibition/photooxidation under strong light and high temperature; 0.913 µmol/min/mg (PEPC activity (micromol/mg chlorophyll/min) in Chinese common Japonica rice cultivar 9516 (female parent)); 13.52 µmol/min/mg (PEPC activity (micromol/mg chlorophyll/min) in JAAS45 pure diploid lines (obtained by anther culture from F1 hybrids)); 15.78 µmol/min/mg (PEPC activity (micromol/mg chlorophyll/min) in the forth generation of JAAS45); 22.73 µmol/min/mg (PEPC activity (micromol/mg chlorophyll/min) in PEPC transgenic rice germplasm (PC) (male parent))
Source tissue: leaf
Cloning: to elucidate the photosynthetic physiological characteristics and the physiological inherited traits of rice hybrids and their parents, physiological indices of photosynthetic CO2 exchange and chlorophyll fluorescence parameters are measured in leaves of the maize phosphoenolpyruvate carboxylase (PEPC) transgenic rice as the male parent, sp. japonica rice cv. 9516 as the female parent, and the stable JAAS45 pollen line. The results reveal that the PEPC gene can be stably inherited and transferred from the male parent to the JAAS45 pollen line
Names used: PEPC; Phosphoenolpyruvate carboxylase

Begum, H.; Osaki, M.; Nanamori, M.; Watanabe, T.; Shinano, T.; Rao, I. Role of phosphoenolpyruvate carboxylase in the adaptation of a tropical forage grass to low-phosphorus acid soils (2006), J. Plant Nutr., 29, 35-57.
Organisms: Brachiaria hybrid cultivar, Oryza sativa, Triticum aestivum
Protein: hybrid cv. Mulato [Brachiaria hybrid cultivar]
Substrates and products: phosphoenolpyruvate + CO2 -> phosphate + oxaloacetate [Triticum aestivum, Oryza sativa, Brachiaria hybrid cultivar]
Metals and ions: Mg2+ [Triticum aestivum, Oryza sativa, Brachiaria hybrid cultivar]
Inhibitors (-): malate [Brachiaria hybrid cultivar]
Specific activity: PEPC activity and malate-inhibition ratio are less affected in wheat and rice under P-deficiency [Triticum aestivum, Oryza sativa]; PEPC activity of the Brachiaria hybrid (C4 plant) leaves is 51- to 129fold higher than that estimated for wheat and rice (both C3 plants). PEPC activity in leaves and roots of the Brachiaria hybrid increases up to two-and three-fold, respectively, and decreases the malate-inhibition ratio in leaves in response to P-deficiency [Brachiaria hybrid cultivar]; 0.04 µmol/min/mg (with phosphate treatment, pH: 4.5, malate inhibition ratio: 0.68) [Triticum aestivum]; 0.05 µmol/min/mg (with phosphate treatment, pH: 5.0, malate inhibition ratio: 0.54) [Triticum aestivum]; 0.09 µmol/min/mg (with phosphate treatment, pH: 4.0, malate inhibition ratio: 0.48) [Triticum aestivum]; 0.09 µmol/min/mg (with phosphate treatment, pH: 4.0, malate inhibition ratio: 0.76) [Oryza sativa]; 0.1 µmol/min/mg (no phosphate treatment, pH: 5.0, malate inhibition ratio: 0.49) [Oryza sativa]; 0.1 µmol/min/mg (with phosphate treatment, pH: 5.0, malate inhibition ratio: 0.40) [Oryza sativa]; 0.11 µmol/min/mg (no phosphate treatment, pH: 4.0, malate inhibition ratio: 0.72) [Oryza sativa]; 0.12 µmol/min/mg (no phosphate treatment, pH: 4.5, malate inhibition ratio: 0.61) [Triticum aestivum]; 0.12 µmol/min/mg (with phosphate treatment, pH: 4.5, malate inhibition ratio: 0.44) [Oryza sativa]; 0.13 µmol/min/mg (no phosphate treatment, pH: 4.0, malate inhibition ratio: 0.59) [Triticum aestivum]; 0.15 µmol/min/mg (no phosphate treatment, pH: 5.0, malate inhibition ratio: 0.65) [Triticum aestivum]; 0.16 µmol/min/mg (no phosphate treatment, pH: 4.5, malate inhibition ratio: 0.69) [Oryza sativa]; 4.4 µmol/min/mg (with phosphate treatment, pH: 4.0, malate inhibition ratio: 0.54) [Brachiaria hybrid cultivar]; 5.32 µmol/min/mg (with phosphate treatment, pH: 4.5, malate inhibition ratio: 0.49) [Brachiaria hybrid cultivar]; 5.8 µmol/min/mg (with phosphate treatment, pH: 5.0, malate inhibition ratio: 0.43) [Brachiaria hybrid cultivar]; 8.46 µmol/min/mg (no phosphate treatment, pH: 4.0, malate inhibition ratio: 0.33) [Brachiaria hybrid cultivar]; 9.15 µmol/min/mg (no phosphate treatment, pH: 4.5, malate inhibition ratio: 0.24) [Brachiaria hybrid cultivar]; 9.51 µmol/min/mg (no phosphate treatment, pH: 5.0, malate inhibition ratio: 0.58) [Brachiaria hybrid cultivar]
Source tissue: leaf [Triticum aestivum, Oryza sativa, Brachiaria hybrid cultivar]
pH optimum: 7.5 [Triticum aestivum, Oryza sativa, Brachiaria hybrid cultivar]
Application: agriculture (PEPC activated in the Brachiaria hybrid under low-P and low-pH conditions may contribute to the plants greater adaptation to tropical acid soils with P-low availability) [Brachiaria hybrid cultivar]
Names used: PEPC [Triticum aestivum, Oryza sativa, Brachiaria hybrid cultivar]

Avasthi, U.K.; Raghavendra, A.S. Mutual stimulation of temperature and light effects on C(4) phosphoenolpyruvate carboxylase in leaf discs and leaves of Amaranthus hypochondriacus (2007), J. Plant Physiol., 165, 1023-1032.
Organisms: Amaranthus hypochondriacus
Substrates and products: phosphoenolpyruvate + CO2 -> phosphate + oxaloacetate
Metals and ions: Mg2+
Activators (+): D-glucose 6-phosphate (dry heat, dark, 25°C: 253% activation, 45°C: 347% activation/dry heat, light, 25°C: 400% activation, 45°C: 856% activation/wet heat, dark, 25°C: 258% activation, 45°C: 400% activation/wet heat, light, 25°C: 456% activation, 45°C: 908% activation); phosphate (dry heat, dark, 25°C: 222% activation, 45°C: 275% activation/dry heat, light, 25°C: 321% activation, 45°C: 636% activation/wet heat, dark, 25°C: 225% activation, 45°C: 315% activation/wet heat, light, 25°C: 368% activation, 45°C: 687% activation)
Inhibitors (-): malate (dry heat, dark, 25°C: 96% inhibition, 45°C: 84% inhibition/dry heat, light, 25°C: 59% inhibition, 45°C: 31.2% inhibition/wet heat, dark, 25°C: 94%, 45°C: 76% inhibition /wet heat, light, 25°C: 46% inhibition, 45°C: 17% inhibition)
Specific activity: dry heat 25°C, dark: 450 micromol/mg/chlorophyll/h, light: 944 micromol/mg/chlorophyll/h; dry heat 45°C, dark: 705 micromol/mg/chlorophyll/h, light: 1834 micromol/mg/chlorophyll/h; effect of pretreatment 25°C (dark, 30 min) + 25°C (dark, 30 min): 238 micromol/mg/chlorophyll/h (none), 15.8 micromol/mg/chlorophyll/h (1 mM malate), 623 micromol/mg/chlorophyll/h (2 mM glucose-6-phosphate); effect of pretreatment 25°C (dark, 30 min) + 25°C (light, 30 min): 568 micromol/mg/chlorophyll/h (none), 231 micromol/mg/chlorophyll/h (1 mM malate), 2593 micromol/mg/chlorophyll/h (2 mM glucose-6-phosphate); effect of pretreatment 45°C (dark, 30 min) + 25°C (light, 30 min): 988 micromol/mg/chlorophyll/h (none), 636 micromol/mg/chlorophyll/h (1 mM malate), 8509 micromol/mg/chlorophyll/h (2 mM glucose-6-phosphate); wet heat 25°C, dark: 448 micromol/mg/chlorophyll/h, light: 1069 micromol/mg/chlorophyll/h; wet heat 45°C, dark: 836 micromol/mg/chlorophyll/h, light: 1942 micromol/mg/chlorophyll/h
Source tissue: leaf
pH optimum: 7.3
Names used: PEPC; Phosphoenolpyruvate carboxylase

Berveiller, D.; Vidal, J.; Degrouard, J.; Ambard-Bretteville, F.; Pierre, J.N.; Jaillard, D.; Damesin, C. Tree stem phosphoenolpyruvate carboxylase (PEPC): lack of biochemical and localization evidence for a C4-like photosynthesis system (2007), New Phytol., 176, 775-781.
Organisms: Fagus sylvatica
Substrates and products: phosphoenolpyruvate + CO2 -> phosphate + oxaloacetate
Inhibitors (-): L-malate
IC50: 0.07 mM for L-malate (leaf); 0.11 mM for L-malate (stem)
KM: 0.25 mM for phosphoenolpyruvate (leaf); 0.29 mM for phosphoenolpyruvate (stem)
Specific activity: 0.0485 µmol/min/mg (leaf, pH: 7.3); 0.0626 µmol/min/mg (stem, pH: 7.3); 0.0897 µmol/min/mg (leaf, pH: 7.8); 0.1245 µmol/min/mg (stem, pH: 7.7)
Source tissue: leaf; stem
Molecular weight: 110000 Da (SDS-PAGE)
pH optimum: 7.7 (stem); 7.8 (leaf)
Names used: PEPC

Ling, L.; Zhang, B.J.; Jiao, D.M. Photosynthetic characteristics of hybrid rice with phosphoenolpyruvate carboxylase gene (2007), Photosynthetica, 45, 317-320.
Organisms: Oryza sativa Japonica Group
Substrates and products: phosphoenolpyruvate + CO2 -> phosphate + oxaloacetate
Metals and ions: Mg2+
Specific activity: relative to the female parent, the produced JAAS45 pollen lines exhibit high PEPC activity (17-fold increase) and also higher photosynthetic rates (about 36%-fold increase)
pH optimum: 8 (assay at)
Cloning: high level of PEPC gene is stably inherited and transferred from the male parent, PEPC transgenic rice, into a female parent, japonica rice cv. 9516. The produced JAAS45 pollen lines are more tolerant to photoinhibition and to photo-oxidative stress.
Application: agriculture (the PEPC gene and photosynthetic characteristics of PEPC transgenic rice can be stably transferred to the hybrid progenies, which might open a new breeding approach to the integration of conventional hybridization and biological technology)
Names used: PEPC; Phosphoenolpyruvate carboxylase

Leitao, L.; Bethenod, O.; Biolley, J.P. The impact of ozone on juvenile maize (Zea mays L.) plant photosynthesis: effects on vegetative biomass, pigmentation, and carboxylases (PEPc and Rubisco) (2007), Plant Biol., 9, 478-488.
Organisms: Zea mays
Substrates and products: phosphoenolpyruvate + CO2 -> phosphate + oxaloacetate
Metals and ions: Mg2+
Specific activity: ozone is able to depress PEPc activity. As compared to chambered control atmosphere, significant declines in PEPc activity by circa 26% and 32% are recorded in + 60 and + 80 atmospheres, respectively
Source tissue: leaf (a significant decrease in PEPc protein expression is observed in the two highest ozone-enriched treatments + 60 atmosphere and + 80 atmosphere which reduces PEPc quantity by 31% and 41%, respectively)
pH optimum: 7.5 (assay at)
Temperature optimum: 30 °C (assay at)
Names used: PEPC

Rao, S.; Reiskind, J.; Bowes, G. Light regulation of the photosynthetic phosphoenolpyruvate carboxylase (PEPC) in Hydrilla verticillata (2006), Plant Cell Physiol., 47, 1206-1216.
Organisms: Hydrilla verticillata
Substrates and products: phosphoenolpyruvate + CO2 -> phosphate + oxaloacetate
Metals and ions: Mg2+
Activators (+): D-glucose 6-phosphate
Inhibitors (-): malate
IC50: 0.2 mM for malate (harvest period: dark); 0.4 mM for malate (harvest period: light)
KM: 0.79 mM for phosphoenolpyruvate (C3 extract, light-harvested PEPC in the absence of D-glucose 6-phosphate); 0.92 mM for phosphoenolpyruvate (C3 extract, dark-harvested PEPC in the absence of D-glucose 6-phosphate); 1.89 mM for phosphoenolpyruvate (C3 extract, light-harvested PEPC in the presence of 5 mM D-glucose 6-phosphate); 2.26 mM for phosphoenolpyruvate (C3 extract, dark-harvested PEPC in the presence of 5 mM D-glucose 6-phosphate)
Specific activity: 0.012 µmol/min/mg (photosynthetic rate: C3, harvest period: light, + 5 mM malate); 0.016 µmol/min/mg (photosynthetic rate: C3, harvest period: dark, + 5 mM malate); 0.019 µmol/min/mg (photosynthetic rate: C3, harvest period: light, + 5 mM malate and + 5 mM D-glucose 6-phosphate); 0.023 µmol/min/mg (photosynthetic rate: C3, harvest period: light, control); 0.027 µmol/min/mg (photosynthetic rate: C3, harvest period: dark, control); 0.028 µmol/min/mg (photosynthetic rate: C3, harvest period: dark, + 5 mM malate and + 5 mM D-glucose 6-phosphate); 0.052 µmol/min/mg (photosynthetic rate: C3, harvest period: light, + 5 mM D-glucose 6-phosphate); 0.067 µmol/min/mg (photosynthetic rate: C3, harvest period: dark, + 5 mM D-glucose 6-phosphate); 0.134 µmol/min/mg (photosynthetic rate: C3, harvest period: dark, + 5 mM malate); 0.17 µmol/min/mg (photosynthetic rate: C4, harvest period: light, + 5 mM malate); 0.213 µmol/min/mg (photosynthetic rate: C3, harvest period: dark, control); 0.326 µmol/min/mg (photosynthetic rate: C4, harvest period: light, control); 0.374 µmol/min/mg (photosynthetic rate: C4, harvest period: light, + 5 mM malate and + 5 mM D-glucose 6-phosphate); 0.433 µmol/min/mg (photosynthetic rate: C4, harvest period: light, + 5 mM D-glucose 6-phosphate); 0.449 µmol/min/mg (photosynthetic rate: C3, harvest period: dark, + 5 mM malate and + 5 mM D-glucose 6-phosphate); 0.461 µmol/min/mg (photosynthetic rate: C3, harvest period: dark, + 5 mM D-glucose 6-phosphate)
Source tissue: leaf; phosphoenolpyruvate carboxylase contains two isoforms in Hydrilla verticillata, hvpepc3 and hvpepc4. Transcript expression of hvpepc4 is substantially up-regulated during C4 induction, especially in the light. It is suggested that hvpepc4 encodes the C4 photosynthetic PEPC, and hvpepc3 encodes an anaplerotic form
Post-translational modification: phosphoprotein
pH optimum: 8
Names used: Hvpepc3; Hvpepc4; PEPC

Nomura, M.; Mai, H.T.; Fujii, M.; Hata, S.; Izui, K.; Tajima, S. Phosphoenolpyruvate carboxylase plays a crucial role in limiting nitrogen fixation in Lotus japonicus nodules (2006), Plant Cell Physiol., 47, 613-621.
Organisms: Lotus japonicus
Substrates and products: phosphoenolpyruvate + CO2 -> phosphate + oxaloacetate
Metals and ions: Mg2+
Source tissue: root nodule
pH optimum: 8 (assay at)
Cloning: using the antisense technique the expression of Ljpepc1 is decreased in three independent transgenic Lotus japonicus plants (designated as Asppc1, Asppc2 and Asppc3). In nodules of Asppc plants, PEPC activity is reduced to about 10% of that of non-transformants and the plants show typical nitrogen-deficient symptoms without a supply of nitrogen nutrient, and returned to normal growth when nitrate was supplied at 2.5 mM. The acetylene reduction activity per fresh weight of nodules of these Asppc plants decreases by 29% at 35 days after infection
Names used: Ljpepc1; PEPC

Radchuk, R.; Radchuk, V.; Goetz, K.P.; Weichert, H.; Richter, A.; Emery, R.J.; Weschke, W.; Weber, H. Ectopic expression of phosphoenolpyruvate carboxylase in Vicia narbonensis seeds: effects of improved nutrient status on seed maturation and transcriptional regulatory networks (2007), Plant J., 51, 819-839.
Organisms: Vicia narbonensis
Substrates and products: phosphoenolpyruvate + CO2 -> phosphate + oxaloacetate
Source tissue: seed
Cloning: phosphoenolpyruvate carboxylase is ectopically overexpressed in Vicia narbonensis seeds: Transgenic embryos take up more carbon and nitrogen. Changes in dry to FW ratio, seed fill duration and major seed components indicate altered seed development. Array-based gene expression analysis of embryos reveals upregulation of seed metabolism, especially during the transition phase and at late maturation.
Names used: PEPC

Lara, M.V.; Chuong, S.D.; Akhani, H.; Andreo, C.S.; Edwards, G.E. Species having C4 single-cell-type photosynthesis in the Chenopodiaceae family evolved a photosynthetic phosphoenolpyruvate carboxylase like that of Kranz-type C4 species (2006), Plant Physiol., 142, 673-684.
Organisms: Bienertia sinuspersici, Suaeda aralocaspica, Haloxylon persicum, Suaeda eltonica, Xylosalsola richteri, Suaeda linifolia
Protein: photosynthetic type: single cell C4 [Bienertia sinuspersici, Suaeda aralocaspica]; photosynthetic type: Kranz C4 [Haloxylon persicum, Suaeda eltonica, Xylosalsola richteri]; photosynthetic type: C3 [Suaeda linifolia]
Substrates and products: phosphoenolpyruvate + CO2 -> phosphate + oxaloacetate [Haloxylon persicum, Bienertia sinuspersici, Suaeda aralocaspica, Suaeda eltonica, Xylosalsola richteri, Suaeda linifolia]
Metals and ions: Mg2+ [Haloxylon persicum, Bienertia sinuspersici, Suaeda aralocaspica, Suaeda eltonica, Xylosalsola richteri, Suaeda linifolia]
Inhibitors (-): L-malate [Bienertia sinuspersici, Haloxylon persicum, Suaeda aralocaspica, Suaeda eltonica, Suaeda linifolia, Xylosalsola richteri]
IC50: 0.23 mM for L-malate (samples are taken after 5 h into the dark, pH 7.2, 0.055 mM PEP) [Bienertia sinuspersici]; 0.26 mM for L-malate (samples are taken after 5 h in the dark, pH 7.2, 0.1 mM PEP) [Suaeda eltonica]; 0.33 mM for L-malate (samples are taken after 5 h in the dark, pH 7.2, 0.1 mM PEP) [Suaeda aralocaspica]; 0.47 mM for L-malate (samples are taken after 5 h in the dark, pH 7.2, 0.1 mM PEP) [Haloxylon persicum]; 0.6 mM for L-malate (samples are taken after 5 h into the light, pH 7.2, 0.055 mM PEP) [Bienertia sinuspersici]; 0.69 mM for L-malate (samples are taken after 5 h in the light, pH 7.2, 0.1 mM PEP) [Suaeda aralocaspica]; 0.89 mM for L-malate (samples are taken after 5 h in the light, pH 7.2, 0.1 mM PEP) [Suaeda eltonica]; 1.25 mM for L-malate (samples are taken after 5 h in the dark, pH 7.2, 0.1 mM PEP) [Xylosalsola richteri]; 1.91 mM for L-malate (samples are taken after 5 h in the light, pH 7.2, 0.1 mM PEP) [Haloxylon persicum]; 2 mM for L-malate (samples are taken after 5 h into the dark, pH 7.2, 0.1 mM PEP) [Bienertia sinuspersici]; 2.17 mM for L-malate (samples are taken after 5 h in the light, pH 7.2, 0.1 mM PEP) [Xylosalsola richteri]; 2.22 mM for L-malate (samples are taken after 5 h into the light, pH 7.2, 0.1 mM PEP) [Bienertia sinuspersici]; 3.9 mM for L-malate (samples are taken after 5 h in the dark, pH 7.2, 0.1 mM PEP) [Suaeda linifolia]; 3.93 mM for L-malate (samples are taken after 5 h in the light, pH 7.2, 0.1 mM PEP) [Suaeda linifolia]
KM: 0.05 mM for 2-phosphonooxyprop-2-enoate (leaves are collected after 5 h into the dark, pH: 8.0) [Suaeda linifolia]; 0.05 mM for 2-phosphonooxyprop-2-enoate (leaves are collected after 5 h into the light, pH: 8.0) [Suaeda linifolia]; 0.06 mM for 2-phosphonooxyprop-2-enoate (leaves are collected after 5 h in the dark, pH: 8.0) [Bienertia sinuspersici]; 0.06 mM for 2-phosphonooxyprop-2-enoate (leaves are collected after 5 h in the light, pH: 8.0) [Bienertia sinuspersici]; 0.09 mM for 2-phosphonooxyprop-2-enoate (leaves are collected after 5 h into the light, pH: 8.0) [Suaeda eltonica]; 0.1 mM for 2-phosphonooxyprop-2-enoate (leaves are collected after 5 h into the dark, pH: 8.0) [Suaeda eltonica]; 0.1 mM for 2-phosphonooxyprop-2-enoate (leaves are collected after 5 h into the light, pH: 8.0) [Suaeda aralocaspica]; 0.12 mM for 2-phosphonooxyprop-2-enoate (leaves are collected after 5 h into the dark, pH: 8.0) [Suaeda aralocaspica]; 0.12 mM for 2-phosphonooxyprop-2-enoate (leaves are collected after 5 h into the light, pH: 8.0) [Haloxylon persicum]; 0.17 mM for 2-phosphonooxyprop-2-enoate (leaves are collected after 5 h into the dark, pH: 8.0) [Haloxylon persicum]; 0.21 mM for 2-phosphonooxyprop-2-enoate (leaves are collected after 5 h into the light, pH: 8.0) [Xylosalsola richteri]; 0.22 mM for 2-phosphonooxyprop-2-enoate (leaves are collected after 5 h into the dark, pH: 8.0) [Xylosalsola richteri]
Source tissue: leaf [Haloxylon persicum, Bienertia sinuspersici, Suaeda aralocaspica, Suaeda eltonica, Xylosalsola richteri, Suaeda linifolia]
Temperature optimum: 30 °C (assay at) [Haloxylon persicum, Bienertia sinuspersici, Suaeda aralocaspica, Suaeda eltonica, Xylosalsola richteri, Suaeda linifolia]
Names used: PEPC [Haloxylon persicum, Bienertia sinuspersici, Suaeda aralocaspica, Suaeda eltonica, Xylosalsola richteri, Suaeda linifolia]; Phosphoenolpyruvate carboxylase [Haloxylon persicum, Bienertia sinuspersici, Suaeda aralocaspica, Suaeda eltonica, Xylosalsola richteri, Suaeda linifolia]

Bailey, K.J.; Gray, J.E.; Walker, R.P.; Leegood, R.C. Coordinate regulation of phosphoenolpyruvate carboxylase and phosphoenolpyruvate carboxykinase by light and CO2 during C4 photosynthesis (2007), Plant Physiol., 144, 479-486.
Organisms: Megathyrsus maximus
Substrates and products: phosphoenolpyruvate + CO2 -> phosphate + oxaloacetate
Metals and ions: Mg2+
Specific activity: it is shown that there is a positive correlation between the activation and phosphorylation states of PEPC; light 2 h + 0.25 mM cycloheximide : 17% of maximal enzyme activity measured, phosphorylation status: 12% /dark 2 h + 0.25 mM cycloheximide : 14% of maximal enzyme activity measured, phosphorylation status: 7%; light 2 h + 10 mM DTT : 38% of maximal enzyme activity measured, phosphorylation status: 29% /dark 2 h + 10 mM DTT : 4% of maximal enzyme activity measured, phosphorylation status: 0%; light 2 h + 50 nM akadaic acid : 88% of maximal enzyme activity measured, phosphorylation status: 99% /dark 2 h + 50 nM okadaic acid : 48% of maximal enzyme activity measured, phosphorylation status: 60%; light 2 h : 71% of maximal enzyme activity measured, phosphorylation status: 100% /dark 2 h : 6% of maximal enzyme activity measured, phosphorylation status: 0%
Source tissue: leaf
Post-translational modification: phosphoprotein (the protein phosphatase inhibitor, okadaic acid, promotes the phosphorylation of PEPCK)
Molecular weight: 70680 Da (predicted from cDNA)
pH optimum: 7.3 (assay at)
Temperature optimum: 25 °C (assay at)
Names used: PEPC; Phosphoenolpyruvate carboxylase

Cousins, A.B.; Baroli, I.; Badger, M.R.; Ivakov, A.; Lea, P.J.; Leegood, R.C.; von Caemmerer, S. The role of phosphoenolpyruvate carboxylase during C4 photosynthetic isotope exchange and stomatal conductance (2007), Plant Physiol., 145, 1006-1017.
Organisms: Amaranthus edulis
Substrates and products: phosphoenolpyruvate + CO2 -> phosphate + oxaloacetate
Metals and ions: Mg2+
Specific activity: PEPC activity is reduced to 42% and 3% of wild type activity in heterozygous and homozygous mutant plants, respectively
Source tissue: leaf
Variants: heterozygous (Pp) and homozygous (pp) forms of a PEPC-deficient mutant of the C4 dicot Amaranthus edulis are analysed; rates of CO2 assimilation in air drop to 78% and 10% of the wild-type values in heterozygous and homozygous mutants, respectively. Stomatal conductance in air (531 microbar CO2) is similar in the wild-type and heterozygous mutant but the homozygous mutant has only 41% of the wild-type steady-state conductance under white light and the stomata opens more slowly in response to increased light or reduced CO2 partial pressure, suggesting that the C4 PEPC isoform plays an essential role in stomatal opening. Little difference in delta13C between the heterozygous mutant and wild type, indicating that leakiness, the ratio of CO2 leak rate out of the bundle sheath to the rate of CO2 supply by the C4 cycle, a measure of the coordination of C4 photosynthesis, is not affected by a 60% reduction in PEPC activity
pH optimum: 8 (assay at)
Names used: PEPC

Theng, V.; Agarie, S.; Nose, A. Regulatory properties of phosphoenolpyruvate carboxylase in Crassulacean acid metabolism plants: diurnal changes in phosphorylation state and regulation of gene expression (2007), Plant Prod. Sci., 10, 171-181.
Organisms: Ananas comosus, Kalanchoe daigremontiana, Kalanchoe pinnata
Substrates and products: phosphoenolpyruvate + CO2 -> phosphate + oxaloacetate [Ananas comosus, Kalanchoe daigremontiana, Kalanchoe pinnata]
Metals and ions: Mg2+ [Ananas comosus, Kalanchoe daigremontiana, Kalanchoe pinnata]
Inhibitors (-): malate [Ananas comosus, Kalanchoe daigremontiana, Kalanchoe pinnata]
Specific activity: activity is peaking at midnight and then decreasing drastically until dawn [Ananas comosus]; activity is peaking during the first 2 h of darkness and then decreasing drastically until dawn [Kalanchoe daigremontiana, Kalanchoe pinnata]
Source tissue: leaf (PEPC transcript expression is peaking rapidly during the first 2 h of darkness and then decreasing drastically) [Kalanchoe daigremontiana, Kalanchoe pinnata]; leaf (PEPC transcript expression rises to the peak at midnight and decreases to the minimum level at midday) [Ananas comosus]
Post-translational modification: phosphoprotein (PEPC is phosphorylated only during the dark period, especially at midnight) [Ananas comosus]; phosphoprotein (PEPC is phosphorylated only during the dark period, especially during the first 2 h of darkness) [Kalanchoe daigremontiana, Kalanchoe pinnata]
pH optimum: 8.2 (assay at) [Ananas comosus]; 8.6 (assay at) [Kalanchoe daigremontiana, Kalanchoe pinnata]
Temperature optimum: 30 °C (assay at) [Ananas comosus, Kalanchoe daigremontiana, Kalanchoe pinnata]
Names used: PEPC [Ananas comosus, Kalanchoe daigremontiana, Kalanchoe pinnata]

Suzuki, S.; Murai, N.; Kasaoka, K.; Hiyoshi, T.; Imaseki, H.; Burnell, J.N.; Arai, M. Carbon metabolism in transgenic rice plants that express phosphoenolpyruvate carboxylase and/or phosphoenolpyruvate carboxykinase (2006), Plant Sci., 170, 1010-1019.
Organisms: Oryza sativa
Protein: cultivar Tsukinohikari
Substrates and products: phosphoenolpyruvate + CO2 -> phosphate + oxaloacetate
Localisation: cytosol (transgenic rice plants C4-specific PEPC in cytosol)
Source tissue: leaf
pH optimum: 8 (assay at)
Cloning: carbon metabolism is analysed in generated transgenic rice plants expressing either PEPC or both phosphoenolpyruvate carboxykinase (PCK) and PEPC: Results suggest that overexpression of PEPC enhances the anaplerotic pathway rather than the initial carbon fixation of the C4-like photosynthetic pathway, and that elevated PEPC activity in combination with PCK activity contributes little to C4-like carbon flow
Names used: PEPC

Gowik, U.; Engelmann, S.; Blaesing, O.E.; Raghavendra, A.S.; Westhoff, P. Evolution of C4 phosphoenolpyruvate carboxylase in the genus Alternanthera: gene families and the enzymatic characteristics of the C4 isozyme and its orthologs in C3 and C3/C4 Alternantheras (2006), Planta, 223, 359-368.
Organisms: Alternanthera ficoidea, Alternanthera pungens, Alternanthera sessilis
Protein: PPCA (Q1XAT8) [Alternanthera ficoidea]; PPCA (Q1XAT9) [Alternanthera pungens]; PPCA (Q1XAT7) [Alternanthera sessilis]
Substrates and products: phosphoenolpyruvate + CO2 -> phosphate + oxaloacetate [Alternanthera pungens, Alternanthera ficoidea, Alternanthera sessilis]
Activators (+): D-glucose 6-phosphate [Alternanthera pungens, Alternanthera ficoidea, Alternanthera sessilis]
KM: K0.5 (phosphoenolpyruvate) (without 5 mM glucose 6-phosphate): 0.036 mM, K0.5 (phosphoenolpyruvate) (+ 5 mM glucose 6-phosphate): 0.013 mM [Alternanthera sessilis]; K0.5 (phosphoenolpyruvate) (without 5 mM glucose 6-phosphate): 0.042 mM, K0.5 (phosphoenolpyruvate) (+ 5 mM glucose 6-phosphate): 0.025 mM [Alternanthera ficoidea]; K0.5 (phosphoenolpyruvate) (without 5 mM glucose 6-phosphate): 0.157 mM, K0.5 (phosphoenolpyruvate) (+ 5 mM glucose 6-phosphate): 0.02 mM [Alternanthera pungens]
kcat: 6.1 s-1 for phosphoenolpyruvate (without 5 mM glucose 6-phosphate) [Alternanthera sessilis]; 16 s-1 for phosphoenolpyruvate (+ 5 mM glucose 6-phosphate) [Alternanthera sessilis]; 33 s-1 for phosphoenolpyruvate (+ 5 mM D-glucose 6-phosphate) [Alternanthera ficoidea]; 33 s-1 for phosphoenolpyruvate (without 5 mM D-glucose 6-phosphate) [Alternanthera ficoidea]; 38 s-1 for phosphoenolpyruvate (+ 5 mM D-glucose 6-phosphate) [Alternanthera pungens]; 38 s-1 for phosphoenolpyruvate (without 5 mM D-glucose 6-phosphate) [Alternanthera pungens]
Source tissue: leaf (strong expression detected by Northern blot-analysis) [Alternanthera pungens]; leaf (weak expression detected by Northern blot-analysis) [Alternanthera ficoidea, Alternanthera sessilis]
pH optimum: 8 (assay at) [Alternanthera pungens, Alternanthera ficoidea, Alternanthera sessilis]
Cloning: expressed in Escherichia coli [Alternanthera pungens, Alternanthera ficoidea, Alternanthera sessilis]
Names used: PEPCase [Alternanthera pungens, Alternanthera ficoidea, Alternanthera sessilis]

Sanchez, R.; Flores, A.; Cejudo, F.J. Arabidopsis phosphoenolpyruvate carboxylase genes encode immunologically unrelated polypeptides and are differentially expressed in response to drought and salt stress (2006), Planta, 223, 901-909.
Organisms: Arabidopsis thaliana
Protein: PPC2 (Q5GM68), PPC3 (Q84VW9), PPC4 (Q8GVE8), PPC1 (Q9MAH0)
Substrates and products: phosphoenolpyruvate + CO2 -> phosphate + oxaloacetate
Specific activity: highest activity is detected in roots, which shows expression of the four existing PEPC genes
Source tissue: flower (transcript detected); flower (transcript detected in); Atppc2 transcripts are found in all Arabidopsis organs suggesting that it is a housekeeping gene. Salt and drought exert a differential induction of PEPC gene expression in roots; salt and drought exert a differential induction of PEPC gene expression in roots; salt and drought exert a differential induction of PEPC gene expression in roots. Atppc4 shows the highest induction in response to both stresses.; root (only detected in); root (transcript detected); root (transcript detected in)
Molecular weight: 109700 Da (deduced from cDNA); 110200 Da (deduced from cDNA); 110300 Da (deduced from cDNA); 116600 Da (deduced from cDNA)
Cloning: expressed in Escherichia coli with an N-terminal His-tag
Names used: Atppc1; Atppc2; Atppc3; Atppc4; PEPC